Organism: Oenothera sinuata var. hirsuta (Mexican evening primrose) (Oenothera mexicana)

Sub-pathway: D-glyceraldehyde 3-phosphate and glycerone phosphate from D-glucose
Step 2 of 4: Glucose-6-phosphate isomerase, cytosolic, gene PGIC, UniProt P54243, EC 5.3.1.9
  alpha-D-glucose 6-phosphate = beta-D-fructose 6-phosphate [RHEA:11816]
  Location: Cytoplasm

Pathway: glycolysis (carbohydrate degradation) in Oenothera sinuata var. hirsuta (Mexican evening primrose) (Oenothera mexicana).
